DAMP signaling networks: from receptors to diverse pathophysiological functions
DAMP signaling networks: from receptors to diverse pathophysiological functions. Ruochan Chen, et al. J Adv Res. 2026 May;83(NA). PMC13131529, F1

PRR-mediated DAMP sensing and signaling pathways Describes DAMP sensing and signaling transduction cascades of the five main PRRs: (A) TLRs are universally expressed across diverse immune system cells, with TLRs 1, 2, 4, 5, and 6 positioned prominently on the cell surface, while TLRs 3, 7, 8, and 9 are intimately associated with endosomal membranes. Upon recognition of various DAMPs by these TLRs, they initiate a complex signaling cascade, leveraging adaptor proteins MYD88 and TRIF as crucial intermediates. These adaptors, in turn, activate downstream MAPKs and IKK, which collaborate to facilitate the production of inflammatory cytokines by activating transcription factors like AP-1 and NF-κB, respectively. (B) CLRs including CLEC4E (MINCLE), CLEC7A (Dectin-1), CLEC8A, CLEC9A (DNGR1), and CLEC12A, play pivotal roles in recognizing endogenous DAMPs associated with cellular death, inflammation, and antitumor immunity. They are crucial in maintaining immune tolerance and modulating autoimmune responses through cytokine regulation, balancing immune activation and suppression. (C) NLRs are intricately structured with three primary domains: an N-terminal domain responsible for signaling, a central NACHT domain, and a C-terminal LRR domain. These NLRs are further classified into five subfamilies, NLRA, NLRB, NLRC, NLRP, and NLRX1, based on their distinct functional properties. A crucial function of NLRs lies in the assembly of inflammasomes, multicomponent complexes that mediate the release of IL-1β and IL-18 cytokines and instigate proinflammatory cell death pathways. For instance, the NLRP3 inflammasome undergoes assembly in response to a diverse range of endogenous DAMPs, thereby regulating inflammatory reactions. (D) RLRs, essential sensors of cytoplasmic nucleic acids, detect RNA virions, replication intermediates, and transcriptional products. This receptor family encompasses three members: LGP2, MDA5, and RIG-I. Notably, LGP2 functions to dampen RIG-I activity while augmenting the response to MDA5. Both MDA5 and RIG-I can be triggered by viral nucleic acids, initiating downstream signaling cascades that ultimately culminate in the release of proinflammatory factors. (E) Cytoplasmic DNA sensors, notably CGAS and AIM2, occupy central stages in orchestrating the DNA-triggered immune response. CGAS orchestrates signaling via the endoplasmic reticulum (ER)-anchored adaptor protein STING1, which in turn recruits and stimulates kinases TBK1 or NF-κB, thereby eliciting the production of type I interferon, IL-6, and TNF. Conversely, AIM2 activation triggers the assembly of the inflammasome and activates caspase-1, facilitating the release of IL-1β and IL-18 and inducing pyroptosis. Overall, the activation conditions for DNA sensors such as CGAS and AIM2 can vary significantly, influenced by factors such as cellular context, DNA type, and other molecular signals

Possible Homo sapiens genes, matched automatically to the figure's text: TLR1, MYD88, HMGB1, TLR2, TLR9, SAP130, TLR5, TLR6, CLEC4E, CLEC7A, CLEC9A, CLEC12A, TLR7, TLR3, TBK1, IRF3, TLR8, NLRX1, NLRP3, NAIP, IRF5, MAVS, CGAS, AIM2, IRF7, TNF
